7-hydroxyellipticine
Homo sapiens, Comparative Toxicogenomics Database, MeSH C055440

Interactions in context:
- [CYP3A4 protein co-treated with POR protein co-treated with NADP] results in increased chemical synthesis of 7-hydroxyellipticine (PMID 22390216)
